Organism: Caenorhabditis elegans

Components:
- egal-1 (Egalitarian protein homolog, UniProt Q17902)
- dlc-1 (Dynein light chain 1, cytoplasmic, UniProt Q22799)
- bicd-1 (Protein bicaudal D homolog, UniProt V6CJ04)

Evidence: biological system reconstruction evidence based on inference from background scientific knowledge used in manual assertion (ECO:0005547)
References: PMID 20005871

Complex: bicd-1-dlc-1-egal-1 microtubule-associated dynein motor complex
Complex Portal accession: CPX-1388

Motor complex that trafficks organelles, proteins and RNA towards the minus ends of microtubules. In particular, the complex plays a role in cellular processes including cell division, mitosis, meiosis, cell proliferation. Its role in organelle trafficking is through interactions with the nuclear migration protein unc-83. bicd-1 and dlc-1 interact with unc-83 within the unc-83-unc-84 complex (CPX-1385) and this recruits the motor complex to nuclear envelope where it is involved in the regulation of nuclear migrations in hypodermal precursor cells. In addition, during cell division, the complex is involved in the pairing of homologous chromosomes, and also maintains germline development and homeostasis by inhibiting germ cell proliferation. The complex is a component of a larger assembly that associates with microtubules through dynein.

Gene Ontology: microtubule binding (GO:0008017); nuclear migration along microtubule (GO:0030473); microtubule associated complex (GO:0005875)